Curated chemical-gene interactions, Comparative Toxicogenomics Database
Organism: Rattus

The compound results in increased expression of mRNA:
- MT1A, MT2A (PMID 15851833)

Interactions in context:
- Ketoconazole inhibits the reaction [the compound results in increased activity of TAT protein] (PMID 15755314)
- N-dichlorofluoromethylthio-N',N'-dimethyl-N-p-tolylsulfamide inhibits the reaction [the compound results in increased activity of TAT protein] (PMID 15755314)

Compound: Dexamethasone (MeSH D003907)
